Reaction: CDP + H(+) + 1-(9Z-octadecenoyl)-sn-glycero-3-phosphate = CTP + 2-(9Z-octadecenoyl)-glycerol
Mass and charge balanced.
Compounds:
- CDP (MNXM1102191; chebi:58069), C9H12N3O11P2, charge -3, SMILES NC1=NC(=O)N([C@@H]2O[C@H](COP(=O)([O-])OP(=O)([O-])[O-])[C@@H](O)[C@H]2O)C=C1
- H(+) (MNXM1; mnx:PROTON), H, charge 1, SMILES [H+]
- 1-(9Z-octadecenoyl)-sn-glycero-3-phosphate (MNXM734215; chebi:74544), C21H39O7P, charge -2, SMILES CCCCCCCC/C=C\CCCCCCCC(=O)OC[C@@H](O)COP(=O)([O-])[O-]
- CTP (MNXM1103718; chebi:37563), C9H12N3O14P3, charge -4, SMILES NC1=NC(=O)N([C@@H]2O[C@H](COP(=O)([O-])OP(=O)([O-])OP(=O)([O-])[O-])[C@@H](O)[C@H]2O)C=C1
- 2-(9Z-octadecenoyl)-glycerol (MNXM12267; chebi:73990), C21H40O4, charge 0, SMILES CCCCCCCC/C=C\CCCCCCCC(=O)OC(CO)CO

The same reaction in each source database:
- MetaCyc: 2-oleoylglycerol + CTP => 1-oleoyl-sn-glycerol 3-phosphate + CDP + H+

Names: diacylglycerol kinase; diacylglycerol kinase (CTP)
EC numbers: 2.7.1.174 (diacylglycerol kinase (CTP))
Source identifiers: MetaCyc RXN-15091
MetaNetX MNXR119138
